BMS201038
Rattus norvegicus, Comparative Toxicogenomics Database, MeSH C473731

BMS201038 results in increased expression of protein:
- Gpt (PMID 34902352)

Interactions in context:
- [BMS201038 co-treated with Triiodothyronine] results in increased expression of ABCB11 mRNA (PMID 34902352)
- [BMS201038 co-treated with Triiodothyronine] results in increased expression of ABCG5 mRNA (PMID 34902352)
- [BMS201038 co-treated with Triiodothyronine] results in increased expression of ABCG8 mRNA (PMID 34902352)
- [BMS201038 co-treated with Triiodothyronine] results in increased expression of ACOX1 mRNA (PMID 34902352)
- [BMS201038 co-treated with Triiodothyronine] results in increased expression of CPT1A mRNA (PMID 34902352)
- Triiodothyronine inhibits the reaction [BMS201038 results in increased expression of GPT protein] (PMID 34902352)

Effects on cell and tissue processes:
- BMS201038 affects cholesterol metabolic process, in Serum (PMID 34902352)
- BMS201038 affects cholesterol metabolic process, in Liver (PMID 34902352)
- [BMS201038 affects cholesterol metabolic process] which results in decreased abundance of Cholesterol, in Serum (PMID 34902352)
- [BMS201038 affects cholesterol metabolic process] which results in increased abundance of Cholesterol, in Liver (PMID 34902352)
- [BMS201038 co-treated with Triiodothyronine] affects cholesterol metabolic process, in Serum (PMID 34902352)
- [[BMS201038 co-treated with Triiodothyronine] affects cholesterol metabolic process] which results in decreased abundance of Cholesterol, in Serum (PMID 34902352)
- BMS201038 inhibits the reaction [[Triiodothyronine affects cholesterol metabolic process] which results in decreased abundance of Cholesterol], in Liver (PMID 34902352)
- Triiodothyronine inhibits the reaction [[BMS201038 affects cholesterol metabolic process] which results in increased abundance of Cholesterol], in Liver (PMID 34902352)
- BMS201038 affects feeding behavior (PMID 34902352)
- BMS201038 affects the reaction [Triiodothyronine affects feeding behavior] (PMID 34902352)
- Triiodothyronine affects the reaction [BMS201038 affects feeding behavior] (PMID 34902352)
- BMS201038 inhibits the reaction [Triiodothyronine results in decreased lipid droplet formation], in Liver (PMID 34902352)
- BMS201038 results in increased lipid droplet formation, in Liver (PMID 34902352)
- Triiodothyronine inhibits the reaction [BMS201038 results in increased lipid droplet formation], in Liver (PMID 34902352)
- BMS201038 affects triglyceride metabolic process, in Serum (PMID 34902352)
- BMS201038 affects triglyceride metabolic process, in Liver (PMID 34902352)
- [BMS201038 affects triglyceride metabolic process] which results in decreased abundance of Triglycerides, in Serum (PMID 34902352)
- [BMS201038 affects triglyceride metabolic process] which results in increased abundance of Triglycerides, in Liver (PMID 34902352)
- BMS201038 inhibits the reaction [[Triiodothyronine affects triglyceride metabolic process] which results in decreased abundance of Triglycerides], in Liver (PMID 34902352)
- Triiodothyronine inhibits the reaction [[BMS201038 affects triglyceride metabolic process] which results in increased abundance of Triglycerides], in Liver (PMID 34902352)
